One subsystem of iCHOv1_DG44, a genome-scale metabolic model of Cricetulus griseus: 26 reactions and 16 genes.
The model file names no subsystems; reactions are grouped by the subsystem or pathway that their identifiers have in BiGG, VMH, KEGG or MetaCyc, so a group may be only a fragment of its pathway.

- H+ + W-hydroxyl leukotriene B4 + NADPH + O2 => 20-dihydroxyleukotriene B4 + H2O + NADP+ in the endoplasmic reticulum. Leukotriene-B4 20-Monooxygenase, encoded by (LOC100761725 or LOC100772743 or LOC100774306 or LOC100774306) and Por.
- 20-dihydroxyleukotriene B4 + H+ + NADPH + O2 => 20-trihydroxy-leukotriene-B4 + H2O + NADP+ in the endoplasmic reticulum. Leukotriene-B4 20-Monooxygenase, encoded by (LOC100761725 or LOC100772743 or LOC100774306 or LOC100774306) and Por.
- H2O + H+ + W-carboxy leukotriene B4 <=> 20-trihydroxy-leukotriene-B4 in the endoplasmic reticulum. RE3016, no gene assigned.
- 20-oxo-leukotriene B4 + H2O <=> 20-dihydroxyleukotriene B4 in the endoplasmic reticulum. RE3017, no gene assigned.
- Reduced glutathione + Leukotriene A4 cytosol => Leukotriene C4 ER in the endoplasmic reticulum. Leukotriene C4 synthase (EC 4.4.1.20), encoded by Mgst2 or Mgst3 or Mgst1.
- Arachidonic acid + H+ + NADPH + 2 O2 => H2O + NADP+ + Prostaglandin H2 in the cytosol. Prostaglandin G/H synthase, encoded by Ptgs2 or Ptgs1.
- Prostaglandin H2 <=> Prostaglandin E2 in the cytosol. Prostaglandin E synthase (EC 5.3.99.3), encoded by Ptges3.
- H+ + NADPH + Prostaglandin E2 => NADP+ + Prostaglandin F2alpha in the cytosol. Carbonyl reductase [NADPH] 1 (EC 1.1.1.189), encoded by Chcr2 or 103163344 or LOC100752270 or Chcr1.
- Prostaglandin E2 <=> Prostaglandin-b2 + H2O in the cytosol. RE2069, no gene assigned.
- Prostaglandin-c2 <=> Prostaglandin-b2 in the cytosol. Prostaglandin-A1 Delta-Isomerase, no gene assigned.
- Prostaglandin H2 + Oxidized thioredoxin => Prostaglandin F2alpha + Reduced thioredoxin in the cytosol. Prostaglandin F2alpha synthase, encoded by Prxl2b.
- Arachidonic acid + H+ + NADPH + 2 O2 => H2O + NADP+ + Prostaglandin H2 in the endoplasmic reticulum. Prostaglandin G/H synthase, encoded by Ptgs2 or Ptgs1.
- Prostaglandin H2 <=> Prostaglandin I2 in the endoplasmic reticulum. Prostaglandin I2 synthase (EC 5.3.99.4), encoded by Ptgis.
- W-hydroxyl leukotriene B4 + NAD+ <=> 20-oxo-leukotriene B4 + H+ + NADH in the endoplasmic reticulum. Alcohol Dehydrogenase, no gene assigned.
- 20-oxo-leukotriene B4 + H2O + NAD+ <=> 2 H+ + W-carboxy leukotriene B4 + NADH in the endoplasmic reticulum. Aldehyde Dehydrogenase (NAD+), no gene assigned.
- W-hydroxyl leukotriene B4 + NADPH + 1.5 O2 => 2 H2O + W-carboxy leukotriene B4 + NADP+ in the endoplasmic reticulum. Cytochrome p450 leukotriene B4, no gene assigned.
- H2O + Leukotriene C4 ER <=> Glycine + Leukotriene F4 cytosol in the cytosol. Leukotriene C4 carboxypeptidase, no gene assigned.
- H2O + Leukotriene D4 ER <=> Glycine + Leukotriene E4 cytosol in the cytosol. Leukotriene D4 dipeptidase (EC 3.4.14.6), no gene assigned.
- L-Glutamate + Leukotriene E4 cytosol <=> H2O + Leukotriene F4 cytosol in the cytosol. Gamma-glutamyltransferase (EC 2.3.2.-), no gene assigned.
- Prostaglandin D2 <=> Prostaglandin J2 + H2O in the endoplasmic reticulum. RE2079, no gene assigned.
- Prostaglandin J2 <=> Delta12-Prostaglandin J2 in the endoplasmic reticulum. RE3421, no gene assigned.
- Prostaglandin D2 <=> Delta12-Prostaglandin J2 + H2O in the endoplasmic reticulum. RE3524, no gene assigned.
- Prostaglandin A2 <=> Prostaglandin-c2 in the cytosol. RE3566, no gene assigned.
- Prostaglandin E1 <=> Prostaglandin A1(1-) + H2O in the cytosol. RE3568, no gene assigned.
- Prostaglandin A1(1-) <=> Prostaglandin C1(1-) in the cytosol. RE3556 (EC 5.3.3.9), no gene assigned.
- Prostaglandin C1(1-) <=> Prostaglandin-b1 in the cytosol. Prostaglandin-A1 Delta-Isomerase, no gene assigned.

Genes: LOC100761725, LOC100772743, LOC100774306, Por, Chcr2, 103163344, LOC100752270, Chcr1, Mgst2, Mgst3, Mgst1, Ptges3, Ptgis, Ptgs2, Ptgs1, Prxl2b

Subsystem: EICOSANOID METABOLISM